Organism: Homo sapiens

Regulation collected from pathway and interaction resources:
1. DLG4 (MAGUK scaffold protein DLG4) activates [this gene product] [CA1, Cui2007, HINT, HPRD, KEGG, Lit-BM-17, SIGNOR, Wang; PMID 9286856, 11060025, 9024696, 9115257, 9286858, 10527873, 10844022, 22117215, 18923512]
2. SHANK1 (SH3 and multiple ankyrin repeat domains protein 1) acts on [this gene product] [CA1, Cui2007, HINT, HPRD, PDZBase, Wang; PMID 10433268, 12954649, 20573181]
3. SHANK2 (SH3 and multiple ankyrin repeat domains protein 2) acts on [this gene product] [HPRD, KEGG, Lit-BM-17, PDZBase; PMID 10527873, 10844022, 10433268]
4. CDK5 (Cyclin-dependent kinase 5) inhibits [this gene product] [REACH, SIGNOR; PMID 21829588, 28502042]
5. CAMK2A (Calcium/calmodulin-dependent protein kinase type II subunit alpha) inhibits [this gene product] [PhosphoSite, SIGNOR, iPTMnet; PMID 23143515]
6. CAMK2B (Calcium/calmodulin-dependent protein kinase type II subunit beta) acts on [this gene product] [PhosphoSite, iPTMnet; PMID 23143515]
7. AR (Androgen receptor) regulates transcription of [this gene product] [HTRIdb; PMID 20610535]
8. Phosphorylation at Ser44 by CAMK2A [PhosphoSite]
9. Phosphorylation at Ser77 by CDK5 [REACH, SIGNOR; PMID 21829588, 28502042]
10. Phosphorylation at Ser349 by CAMK2B [PhosphoSite]
11. Phosphorylation at Ser356 by CAMK2A [SIGNOR; PMID 23143515]
12. Phosphorylation at Ser393 by CAMK2B [PhosphoSite]
13. Binding partners, no direction known: ABL1 [DOMINO, SPIKE; PMID 17474147]; ARC [ELM, HINT; PMID 33732907]; CRK [DOMINO, SPIKE; PMID 17474147]; DLG1 [HINT, HPRD, Lit-BM-17; PMID 11060025, 9024696, 9115257, 9286858]; DYNLL1 [HINT, HPRD, Lit-BM-17; PMID 10844022, 11148209]; DYNLL2 [HINT, HPRD, Lit-BM-17; PMID 10844022, 11122378]; FYN [DOMINO, SPIKE; PMID 17474147]; GRB2 [DOMINO, Lit-BM-17, SPIKE; PMID 17474147, 20936779]; NCK1 [DOMINO, SPIKE; PMID 17474147]; PIK3R1 [DOMINO, SPIKE; PMID 17474147]; PLCG1 [DOMINO, InnateDB, SPIKE; PMID 17474147]; SRC [DOMINO, SPIKE; PMID 17474147]

Intercellular roles and location: plasma membrane
SIGNOR pathways: Glutamatergic synapse

Target: DLGAP1
Identifier: O14490
Protein name: DLG-associated protein 1